VCL (vinculin)
Signalling relations curated in SPIKE. Organism: Homo sapiens.

Upstream: PRKCA regulates (effect not stated) VCL by phosphorylation [Ziegler 2002, PMID 11741957]
Upstream: TNS1 regulates (effect not stated) VCL. Extracted automatically from Kegg XML filespath:hsa04510
Upstream: SORBS1 regulates (effect not stated) VCL. Extracted automatically from Kegg XML filespath:hsa04510
Downstream: VCL activates (+) Cell adhesion [Shen 2011, PMID 22052910]
Downstream: VCL activates (+) CTNNAs. Extracted automatically from Kegg XML filespath:hsa04520
Interacts with: CBX2 (IP) [PMID 16189514]; RPS24 (IP) [PMID 16189514]; HSPA8 (IP) [PMID 16189514]; DDX46 (IP) [PMID 16189514]; ABI2 (IP) [PMID 16189514]; ACTG1 (IP) [PMID 16189514]; HNRNPDL (IP) [PMID 16189514]; LGALS1 (IP) [PMID 16189514]; ACTC1 (IP) [PMID 16189514]; SNRPA (IP) [PMID 16189514]; MYH9 (IP) [PMID 16189514]; PSME1 (IP) [PMID 16169070]; SLC16A5 (IP) [PMID 16189514]; HNRNPK (IP) [PMID 16713569]; PRKN (IP) [PMID 16189514]; DCT (IP) [PMID 16189514]; NONO (IP) [PMID 16189514]; RIT2 (IP) [PMID 16189514]; UBC (IP) [PMID 16189514]; VASP (IP) [PMID 16189514]; PGAM2 (IP) [PMID 16189514]; ANXA2 (IP) [PMID 16189514]; EIF3F (IP) [PMID 16189514]; RTRAF (IP) [PMID 16189514]; ATP5F1B (IP) [PMID 16189514]
Interacts with: SNRPG (IP) [PMID 16189514]; NUDT21 (IP) [PMID 16713569]; UBAP2L (IP) [PMID 16713569]; STX3 (IP) [PMID 16189514]; GAPDH (IP) [PMID 16713569]; MIF (IP) [PMID 16189514]; RPSA (IP) [PMID 16189514]; CORO2B (IP) [PMID 16189514]; DDX1 (IP) [PMID 16189514]; TFRC (IP) [PMID 16189514]; FEN1 (IP) [PMID 16189514]; WDTC1 (IP) [PMID 16189514]; SCFD1 (IP) [PMID 16189514]; CATSPERT (IP) [PMID 16189514]; COL8A1 (IP) [PMID 16713569]; LGALS3BP (IP) [PMID 16189514]; U2AF1 (IP) [PMID 16189514]; MYL6 (IP) [PMID 16189514]; LRRN2 (IP) [PMID 16189514]; CTNNA1 (IP) [PMID 16189514]; SNRPE (IP) [PMID 16189514]; CTNNB1 [PMID 9405455]; EEF1A1 (IP) [PMID 16189514]; SLC25A1 (IP) [PMID 16189514]; U2AF2 (IP) [PMID 16713569]
Interacts with: PFN1 (IP) [PMID 16189514]; CALML5 (IP) [PMID 16189514]; PSMB1 (IP) [PMID 16189514]; RACK1 (IP) [PMID 16189514]; SERPINH1 (IP) [PMID 16189514]; RPS21 (IP) [PMID 16189514]; S100A13 (IP) [PMID 16189514]; TRIP6 (IP) [PMID 16189514, 16713569]; EIF4E (IP) [PMID 16189514]; FUS (IP) [PMID 16713569]; SYNCRIP (IP) [PMID 16189514]; PDIA3 (IP) [PMID 16189514]; PXN [PMID 7566975]; HADHB (IP) [PMID 16189514]; RBM3 (IP) [PMID 16189514]; YWHAZ [PMID 15161933]; CYCS (IP) [PMID 16713569]; RPS19 (IP) [PMID 16189514]; CIRBP (IP) [PMID 16713569]; VIM (IP) [PMID 16189514]; DDX3X (IP) [PMID 16189514]; B2M (IP) [PMID 16189514]; HIVEP1 (IP) [PMID 16713569]; PRPF40A (IP) [PMID 15231748, 16713569]